Organism: Homo sapiens

Regulation collected from pathway and interaction resources:
- MYC (Myc proto-oncogene protein) activates [this gene product] [SPIKE; PMID 17093053]
- Binding partners, no direction known: BMI1 [HINT, IntAct; PMID 21282530, 33961781, 34316702]; MOV10 [HINT, IntAct; PMID 20543829, 33961781]; PCGF2 [HINT, IntAct; PMID 21282530, 33961781]; RING1 [HINT, IntAct; PMID 21282530, 33961781]; RNF2 [DIP, HINT, InnateDB, IntAct, Lit-BM-17; PMID 18927235, 21282530, 33961781, 24457600, 27705803]

Intercellular roles and location: intracellular

Target: CBX6
Identifier: O95503
Protein name: Chromobox protein homolog 6